Organism: Homo sapiens
Category: Drug Action

Compounds and other labels in the diagram
Choline

Pathway: Choline C 11 Drug Metabolism Action Pathway (PW146066)